PTDSS2 (Homo sapiens): relations recorded in HumanCyc
These relations were computed from reaction records, so a cited paper may support only one of the underlying steps.

PTDSS2 catalyses a step that follows the step catalysed by CBS [PMID 19014349, 19531479]; CEPT1 [PMID 9642289, 10191259, 10893425, 12216837, 12221122, 17132865 and 1 more]; ENPP2 [PMID 12176993, 19014349]; FAAH [PMID 9122178, 9822713, 19014349]; FAAH2 [PMID 17015445, 19014349]; NAAA [PMID 10431820, 19014349, 22040171]; PHOSPHO1 [PMID 15175005, 19014349]; PISD [PMID 19014349]; PSPH [PMID 9188776, 9573387, 9642289, 12213811, 19014349]; PTDSS1 [PMID 19014349]; SELENOI [PMID 9642289, 10191259, 10893425, 12216837, 12221122, 17132865 and 1 more]; SHMT1 [PMID 8505317, 8611185, 9038835, 19014349]; SHMT2 [PMID 8999870, 19014349]; SLC1A4 [PMID 14530974, 19014349]; SLC38A5 [PMID 12845534, 19014349]; SLC6A18 [PMID 19014349, 19478081]; VPS29 [PMID 16737443, 19014349].
PTDSS2 catalyses a step that precedes the step catalysed by ABCB1 [PMID 8898203, 19014349]; AGXT [PMID 6783036, 19014349]; CBS [PMID 681363, 19014349, 19531479]; CHKB [PMID 9642289, 11044454, 19014349, 19915674]; ETNK1 [PMID 9642289, 11044454, 19014349, 19915674]; ETNK2 [PMID 9642289, 11044454, 19014349, 19915674]; OC90 [PMID 19014349]; PEMT [PMID 19014349]; PISD [PMID 19014349]; PLA1A [PMID 10196188, 19014349]; PLA2G1B [PMID 14998370, 19014349]; PLAAT1 [PMID 19014349, 22825852]; PLAAT2 [PMID 19014349, 22825852]; PLAAT5 [PMID 19000777, 19014349]; PTDSS1 [PMID 19014349]; SARS1 [PMID 19014349]; SARS2 [PMID 19014349]; SDS [PMID 2674117, 18342636, 19014349]; SDSL [PMID 18342636, 19014349]; SHMT1 [PMID 8505317, 8611185, 9038835, 19014349]; SHMT2 [PMID 8999870, 19014349]; SPTLC1 [PMID 9363775, 19014349]; SPTLC2 [PMID 9363775, 19014349]; SPTLC3 [PMID 9363775, 19014349]; SPTSSA [PMID 9363775, 19014349].
PTDSS2 catalyses a step that precedes the step catalysed by SRR [PMID 11054547, 19014349].